YNCQ0017W (SGD:S000007330)
GO-CAM causal activity model. Organism: Saccharomyces cerevisiae S288C.

Annotated activities:
- YNCQ0017W acts in mitochondrial translational elongation [PMID 9023104]
- YNCQ0017W has triplet codon-amino acid adaptor activity [PMID 9023104]
Other statements:
- YNCQ0017W (located in mitochondrion) [PMID 9023104]